lucidenic acid P
Mus musculus, Comparative Toxicogenomics Database, MeSH C482768

Lucidenic acid P analog results in increased expression of protein:
- Hmox1 (PMID 25239868)

Effects on cell and tissue processes:
- lucidenic acid P analog inhibits the reaction [Lipopolysaccharides results in increased nitric oxide biosynthetic process], in Macrophages, Cell Line, Tumor (PMID 25239868)
- tin protoporphyrin IX inhibits the reaction [lucidenic acid P analog inhibits the reaction [Lipopolysaccharides results in increased nitric oxide biosynthetic process]], in Macrophages, Cell Line, Tumor (PMID 25239868)
